Drug: Adsorbed diphtheria-purified pertussis-tetanus-inactivated polio combined vaccine
KEGG drug D10214
Also called: Quattrovac (TN); Tetrabik (TN)

Properties
Component: Bordetella pertussis defense antigen, Diphtheria toxoid, Tetanus toxoid adsorbed, Inactivated poliovirus

Efficacy
Active immunization

Classification
Anatomical Therapeutic Chemical (ATC) classification > J ANTIINFECTIVES FOR SYSTEMIC USE > J07 VACCINES > J07C BACTERIAL AND VIRAL VACCINES, COMBINED > J07CA Bacterial and viral vaccines, combined > J07CA02 Diphtheria-pertussis-poliomyelitis-tetanus
Therapeutic category of drugs in Japan > 6  Agents against pathologic organisms and parasites > 63  Biological preparations > 636  Mixed biological preparations > 6361  Vaccine and toxoid mixtures
New drug approvals in Japan [br08318.html] > Drugs with new active ingredients

Comment
Therapeutic category: 6361
ATC code: J07CA02
Product: D10214<JP/US>

Cross-references
PubChem: 163312245
